Pathway: tetrahydrofolate interconversion
Organism: Clostridium botulinum (strain Eklund 17B / Type B)

Class: One-carbon metabolism

Member: Formate--tetrahydrofolate ligase, gene fhs (CLL_A0173), UniProt B2TI29, EC 6.3.4.3
  (6S)-5,6,7,8-tetrahydrofolate + formate + ATP = (6R)-10-formyltetrahydrofolate + ADP + phosphate [RHEA:20221]
  Evidence for the pathway: by sequence model
Member: Bifunctional protein FolD, gene folD (CLL_A2405), UniProt B2TRN5, EC 1.5.1.5, 3.5.4.9
  (6R)-5,10-methylene-5,6,7,8-tetrahydrofolate + NADP(+) = (6R)-5,10-methenyltetrahydrofolate + NADPH [RHEA:22812]
  (6R)-5,10-methenyltetrahydrofolate + H2O = (6R)-10-formyltetrahydrofolate + H(+) [RHEA:23700]
  Function: Catalyzes the oxidation of 5,10-methylenetetrahydrofolate to 5,10-methenyltetrahydrofolate and then the hydrolysis of 5,10-methenyltetrahydrofolate to 10-formyltetrahydrofolate.
  Evidence for the pathway: by sequence model
Member: Serine hydroxymethyltransferase, gene glyA (CLL_A1084), UniProt B2TN52, EC 2.1.2.1
  (6R)-5,10-methylene-5,6,7,8-tetrahydrofolate + glycine + H2O = (6S)-5,6,7,8-tetrahydrofolate + L-serine [RHEA:15481]
  Cofactors: pyridoxal 5'-phosphate
  Location: Cytoplasm
  Evidence for the pathway: by sequence model
